Urea degradation in Yersinia mollaretii

Class: Nitrogen metabolism

Sub-pathway: CO(2) and NH(3) from urea (urease route)
Step 1 of 1: Urease subunit gamma, gene ureA, UniProt Q6UR44, EC 3.5.1.5
  urea + 2 H2O + H(+) = hydrogencarbonate + 2 NH4(+) [RHEA:20557]
  Location: Cytoplasm
  Evidence for the pathway: by sequence model
